sintGEM: Phosphonate and phosphinate metabolism
Organism: Sungouiella intermedia
18 reactions and 3 genes.

- choline phosphate + CTP + H+ => CDP-choline + diphosphate in the cytoplasm. choline phosphate cytididyltransferase (EC 2.7.7.15), encoded by YGR202C.
- CTP + H+ + O-phosphoethanolamine => CDP-ethanolamine + diphosphate in the cytoplasm. phosphoethanolamine cytidyltransferase (EC 2.7.7.14), encoded by YGR007W.
- diglyceride (1-16:0, 2-16:1) + CDP-ethanolamine => H+ + CMP + phosphatidylethanolamine (1-16:0, 2-16:1) in the endoplasmic reticulum membrane. ethanolaminephosphotransferase (1-16:0, 2-16:1), ER membrane (EC 2.7.8.1, 2.7.8.2), encoded by YNL130C. PMID 22345606.
- diglyceride (1-16:1, 2-16:1) + CDP-ethanolamine => H+ + CMP + phosphatidylethanolamine (1-16:1, 2-16:1) in the endoplasmic reticulum membrane. ethanolaminephosphotransferase (1-16:1, 2-16:1), ER membrane (EC 2.7.8.1, 2.7.8.2), encoded by YNL130C. PMID 22345606.
- diglyceride (1-18:0, 2-16:1) + CDP-ethanolamine => H+ + CMP + phosphatidylethanolamine (1-18:0, 2-16:1) in the endoplasmic reticulum membrane. ethanolaminephosphotransferase (1-18:0, 2-16:1), ER membrane (EC 2.7.8.1, 2.7.8.2), encoded by YNL130C. PMID 22345606.
- diglyceride (1-18:1, 2-16:1) + CDP-ethanolamine => H+ + CMP + phosphatidylethanolamine (1-18:1, 2-16:1) in the endoplasmic reticulum membrane. ethanolaminephosphotransferase (1-18:1, 2-16:1), ER membrane (EC 2.7.8.1, 2.7.8.2), encoded by YNL130C. PMID 22345606.
- diglyceride (1-16:0, 2-18:1) + CDP-ethanolamine => H+ + CMP + phosphatidylethanolamine (1-16:0, 2-18:1) in the endoplasmic reticulum membrane. ethanolaminephosphotransferase (1-16:0, 2-18:1), ER membrane (EC 2.7.8.1, 2.7.8.2), encoded by YNL130C. PMID 22345606.
- diglyceride (1-16:1, 2-18:1) + CDP-ethanolamine => H+ + CMP + phosphatidylethanolamine (1-16:1, 2-18:1) in the endoplasmic reticulum membrane. ethanolaminephosphotransferase (1-16:1, 2-18:1), ER membrane (EC 2.7.8.1, 2.7.8.2), encoded by YNL130C. PMID 22345606.
- diglyceride (1-18:0, 2-18:1) + CDP-ethanolamine => H+ + CMP + phosphatidylethanolamine (1-18:0, 2-18:1) in the endoplasmic reticulum membrane. ethanolaminephosphotransferase (1-18:0, 2-18:1), ER membrane (EC 2.7.8.1, 2.7.8.2), encoded by YNL130C. PMID 22345606.
- diglyceride (1-18:1, 2-18:1) + CDP-ethanolamine => H+ + CMP + phosphatidylethanolamine (1-18:1, 2-18:1) in the endoplasmic reticulum membrane. ethanolaminephosphotransferase (1-18:1, 2-18:1), ER membrane (EC 2.7.8.1, 2.7.8.2), encoded by YNL130C. PMID 22345606.
- diglyceride (1-16:0, 2-16:1) + CDP-choline => H+ + CMP + phosphatidylcholine (1-16:0, 2-16:1) in the endoplasmic reticulum membrane. cholinephosphotransferase (1-16:0, 2-16:1), ER membrane (EC 2.7.8.1, 2.7.8.2), encoded by YNL130C. PMID 22345606.
- diglyceride (1-16:1, 2-16:1) + CDP-choline => H+ + CMP + phosphatidylcholine (1-16:1, 2-16:1) in the endoplasmic reticulum membrane. cholinephosphotransferase (1-16:1, 2-16:1), ER membrane (EC 2.7.8.1, 2.7.8.2), encoded by YNL130C. PMID 22345606.
- diglyceride (1-18:0, 2-16:1) + CDP-choline => H+ + CMP + phosphatidylcholine (1-18:0, 2-16:1) in the endoplasmic reticulum membrane. cholinephosphotransferase (1-18:0, 2-16:1), ER membrane (EC 2.7.8.1, 2.7.8.2), encoded by YNL130C. PMID 22345606.
- diglyceride (1-18:1, 2-16:1) + CDP-choline => H+ + CMP + phosphatidylcholine (1-18:1, 2-16:1) in the endoplasmic reticulum membrane. cholinephosphotransferase (1-18:1, 2-16:1), ER membrane (EC 2.7.8.1, 2.7.8.2), encoded by YNL130C. PMID 22345606.
- diglyceride (1-16:0, 2-18:1) + CDP-choline => H+ + CMP + phosphatidylcholine (1-16:0, 2-18:1) in the endoplasmic reticulum membrane. cholinephosphotransferase (1-16:0, 2-18:1), ER membrane (EC 2.7.8.1, 2.7.8.2), encoded by YNL130C. PMID 22345606.
- diglyceride (1-16:1, 2-18:1) + CDP-choline => H+ + CMP + phosphatidylcholine (1-16:1, 2-18:1) in the endoplasmic reticulum membrane. cholinephosphotransferase (1-16:1, 2-18:1), ER membrane (EC 2.7.8.1, 2.7.8.2), encoded by YNL130C. PMID 22345606.
- diglyceride (1-18:0, 2-18:1) + CDP-choline => H+ + CMP + phosphatidylcholine (1-18:0, 2-18:1) in the endoplasmic reticulum membrane. cholinephosphotransferase (1-18:0, 2-18:1), ER membrane (EC 2.7.8.1, 2.7.8.2), encoded by YNL130C. PMID 22345606.
- diglyceride (1-18:1, 2-18:1) + CDP-choline => H+ + CMP + phosphatidylcholine (1-18:1, 2-18:1) in the endoplasmic reticulum membrane. cholinephosphotransferase (1-18:1, 2-18:1), ER membrane (EC 2.7.8.1, 2.7.8.2), encoded by YNL130C. PMID 22345606.